Glycolysis in Prochlorococcus marinus (strain NATL1A)

Class: Carbohydrate degradation

Sub-pathway: D-glyceraldehyde 3-phosphate and glycerone phosphate from D-glucose
Step 2 of 4: Glucose-6-phosphate isomerase, gene pgi (NATL1_09931), UniProt A2C241, EC 5.3.1.9
  alpha-D-glucose 6-phosphate = beta-D-fructose 6-phosphate [RHEA:11816]
  Location: Cytoplasm
  Evidence for the pathway: by sequence model

Sub-pathway: D-glyceraldehyde 3-phosphate from glycerone phosphate
Step 1 of 1: Triosephosphate isomerase, gene tpiA (NATL1_10641), UniProt A2C2B2, EC 5.3.1.1
  D-glyceraldehyde 3-phosphate = dihydroxyacetone phosphate [RHEA:18585]
  Location: Cytoplasm
  Evidence for the pathway: by sequence model

Sub-pathway: pyruvate from D-glyceraldehyde 3-phosphate
Step 2 of 5: Phosphoglycerate kinase, gene pgk (NATL1_02711), UniProt A2C025, EC 2.7.2.3
  (2R)-3-phosphoglycerate + ATP = (2R)-3-phospho-glyceroyl phosphate + ADP [RHEA:14801]
  Location: Cytoplasm
  Evidence for the pathway: by sequence model
Step 3 of 5: 2,3-bisphosphoglycerate-independent phosphoglycerate mutase, gene gpmI (NATL1_18341), UniProt A2C4I0, EC 5.4.2.12
  (2R)-2-phosphoglycerate = (2R)-3-phosphoglycerate [RHEA:15901]
  Cofactors: Mn(2+)
  Evidence for the pathway: by sequence model
Step 4 of 5: Enolase, gene eno (NATL1_02841), UniProt A2C038, EC 4.2.1.11
  (2R)-2-phosphoglycerate = phosphoenolpyruvate + H2O [RHEA:10164]
  Cofactors: Mg(2+)
  Location: Cytoplasm. Secreted. Cell surface
  Evidence for the pathway: by sequence model
